The Hemolysin III (Hly III) Family (TC 1.C.113)
===============================================

Transporter Classification Database family. Class 1: Channels/Pores; subclass 1.C: Pore-Forming Toxins (Proteins and Peptides).

The Hemolysin III (Hly III) Family

The Hly III family (SwissProt family UPF0073) consists of proteins of 200-250 residues with 7 putative TMSs. They are from bacteria and eukaryotes (both plants and animals). One is a characterized hemolysin from Bacillus cereus. Another is a protein induced during differentiation of monocytes to macrophage in humans.

Bacillus cereus hemolysin III activity has been tested in crude extracts, and from Escherichia coli carrying the hly-III gene (Baida and Kuzmin 1996). It was concluded that hemolysin III is a pore-forming hemolysin with functional pore diameter of about 3-3.5 nm. Hemolysis occurs in at least three steps: (i) the temperature-dependent binding of the Hly-III monomers to the erythrocyte membrane; (ii) the temperature-dependent formation of the transmembrane oligomeric pore, and (iii) the temperature-independent erythrocyte lysis.

One homologue is a receptor for ADIPOQ, an essential hormone secreted by adipocytes that regulates glucose and lipid metabolism (Tanabe et al. 2015, Yamauchi et al. 2003). Required for normal glucose and fat homeostasis and for maintaining normal body weight. ADIPOQ-binding activates a signaling cascade that leads to increased AMPK activity, and ultimately to increased fatty acid oxidation, increased glucose uptake and decreased gluconeogenesis. This receptor has high affinity for globular adiponectin and low affinity for full-length adiponectin. The relationship between this receptor and the hemolysins is not clear, but they are definitely homologous with the same general topology.